Relations of Homo sapiens AKR1C1 in Recon X, through Pathway Commons
The pairs below are inferred automatically from reactions and complexes. Any citations are for those, not for the pair itself.

AKR1C1 catalyses a step that follows the step catalysed by HSD3B1 [PMID 8486699, 16023337].
AKR1C1 controls consumption of progesterone [PMID 8486699, 11995921, 12604236, 16338060, 16962702, 22245609].
AKR1C1 controls production of (20S)-20-hydroxypregn-4-en-3-one [PMID 8486699].